Interaction between sFRP4 and the Wnt signaling pathway
Secreted Frizzled-Related Protein 4. Ajit Muley, et al. Am J Pathol. 2010 Mar;176(3):1505-1516. PMC2832169, F6

Interaction between sFRP4 and the Wnt signaling pathway. sFRP4 antagonizes the Wnt/β-catenin and Wnt/PCP pathways while activating the Wnt/Ca2+pathway, the net result being a reduction in translocation of β-catenin to the nucleus. As a consequence, there is diminished β-catenin–Tcf interaction, resulting in a reduction in the transcription of angiogenesis genes.

Automatic matches of the figure's words to Mus musculus gene names (unchecked): Sfrp4, Ctnnb1, pcp
